Ortholog: transcriptional adapter 3
KEGG ortholog K11315
Symbol: TADA3, ADA3, NGG1

Pathways:
  Human papillomavirus infection (map05165)

Functional classification:
  KEGG Orthology (KO) > Brite Hierarchies > Protein families: genetic information processing > Transcription machinery
  KEGG Orthology (KO) > Brite Hierarchies > Protein families: genetic information processing > Chromosome and associated proteins
  Transcription machinery > Eukaryotic type > RNA polymerase II system > Coactivators > SAGA/TFTC/STAGA complex
  Chromosome and associated proteins > Eukaryotic type > Histone modification proteins > HAT complexes > PCAF complex
  Chromosome and associated proteins > Eukaryotic type > Histone modification proteins > HAT complexes > STAGA complex
  Chromosome and associated proteins > Eukaryotic type > Histone modification proteins > HAT complexes > TFTC complex
  Chromosome and associated proteins > Eukaryotic type > Histone modification proteins > HAT complexes > SAGA complex
  Chromosome and associated proteins > Eukaryotic type > Histone modification proteins > HAT complexes > SLIK complex
  Chromosome and associated proteins > Eukaryotic type > Histone modification proteins > HAT complexes > ADA-HAT complex
  Chromosome and associated proteins > Eukaryotic type > Histone modification proteins > HAT complexes > HAT-A2 complex
  Chromosome and associated proteins > Eukaryotic type > Histone modification proteins > HAT complexes > ATAC complex

Genes in model organisms:
  Homo sapiens (human): TADA3
  Mus musculus (house mouse): Tada3
  Drosophila melanogaster (fruit fly): Ada3
  Saccharomyces cerevisiae (budding yeast): NGG1
  Rattus norvegicus (rat): Tada3
  Danio rerio (zebrafish): tada3l
  Schizosaccharomyces pombe (fission yeast): ngg1

References:
  Balasubramanian R et al. Role of the Ada2 and Ada3 transcriptional coactivators in histone acetylation. J Biol Chem 277:7989-95 (2002) doi:10.1074/jbc.M110849200
  Wang T et al. hADA3 is required for p53 activity. EMBO J 20:6404-13 (2001) doi:10.1093/emboj/20.22.6404
  Ogryzko VV et al. Histone-like TAFs within the PCAF histone acetylase complex. Cell 94:35-44 (1998) PMID:9674425
